Organism: Homo sapiens
Source: iPTMnet

Substrates (phosphorylation sites) (1):
- AQP2 (aquaporin 2): S261 (SIGNOR); PMID 32164329

Enzyme: CDK18 (cyclin dependent kinase 18)
